Supv3l1 (MGI:MGI:2441711)
GO-CAM causal activity model. Organism: Mus musculus.

Other statements:
- Supv3l1 (located in mitochondrion) [PMID 18614015]